EC 1.2.1.44: cinnamoyl-CoA reductase (BRENDA) (part 5 of 5)
Reaction: cinnamaldehyde + CoA + NADP+ = cinnamoyl-CoA + NADPH + H+

Protein in Betula platyphylla x Betula pendula: CCR1 (G3FJ91) [Zhang 2015]
Function in Betula platyphylla x Betula pendula: malfunction (BpCCR1 overexpression increases lignin content up to 14.6%, and its suppression decreases lignin content by 6.3%. Modification of BpCCR1 expression leads to conspicuous changes in wood characteristics, including xylem vessel number and arrangement, and secondary wall thickness. The growth of transgenic trees in terms of height is also significantly influenced by the modification of BpCCR1 genes. The secondary xylem microstructures of stems base is altered with thicker cell walls of xylem fibers, penotype, overview) [Zhang 2015]; metabolism (the enzyme is a key enzyme involved in the lignin biosynthesis pathway) [Zhang 2015]; physiological function (specific functions of a birch enzyme CCR1 in wood formation and growth) [Zhang 2015]
Variants in Betula platyphylla x Betula pendula: construction of enzyme overexpression and suppression lines, vector transfection using Agrobacterium tumefaciens strain EHA105 [Zhang 2015]
Cloning in Betula platyphylla x Betula pendula: gene CCR1, DNA and amino acid sequence determination and analysis, phylogenetic analysis [Zhang 2015]
Names used in Betula platyphylla x Betula pendula: BpCCR1 [Zhang 2015]; CCR1 [Zhang 2015]

Protein in Pyrus pyrifolia: CCR (F4Y9E7) [Shi 2019]
Function in Pyrus pyrifolia: metabolism (rain shelter treatment may affect phenylalanine lignin monomer synthesis and subsequent cork accumulation by altering the expression or enzyme activities of phenylalanine ammonia lyase (PAL), catechol-O-methyltransferase (COMT), cinnamoyl-CoA reductase (CCR), cinnamyl alcohol dehydrogenase (CAD), peroxidase (POD), and omega-hydroxypalmitate O-feruloyl transferase (HHT1), thus decreasing exocarp russet accumulation in semi-russet pear) [Shi 2019]
Expression in Pyrus pyrifolia: down-regulated (significantly down-regulated in the rain shelter group compared to those in the control group) [Shi 2019]
Source tissue in Pyrus pyrifolia: fruit [Shi 2019]
Application in Pyrus pyrifolia: agriculture (rain shelter treatment may affect phenylalanine lignin monomer synthesis and subsequent cork accumulation by altering the expression or enzyme activities of phenylalanine ammonia lyase (PAL), catechol-O-methyltransferase (COMT), cinnamoyl-CoA reductase (CCR), cinnamyl alcohol dehydrogenase (CAD), peroxidase (POD), and omega-hydroxypalmitate O-feruloyl transferase (HHT1), thus decreasing exocarp russet accumulation in semi-russet pear) [Shi 2019]
Names used in Pyrus pyrifolia: CCR1 [Shi 2019]; cinnamoyl-CoA reductase [Shi 2019]

Protein in Vigna mungo: L. cv. La Victoire, infected with Agrobacterium rhizogenes [Grima-Pettenati 1989]
Natural substrates and products in Vigna mungo: feruloyl-CoA + NADPH + H+ -> ferulic aldehyde + CoA + NADP+ (enzyme of lignification) [Grima-Pettenati 1989]
Substrates and products in Vigna mungo: cinnamoyl-CoA + NADPH -> cinnamaldehyde + CoA + NADP+ [Grima-Pettenati 1989]
Cofactors in Vigna mungo: NADP+ [Grima-Pettenati 1989]
Source tissue in Vigna mungo: callus [Grima-Pettenati 1989]; hypocotyl (inoculated with Agrobacterium rhizogenes, maximum activity 8 days after inoculation) [Grima-Pettenati 1989]

Protein in Brassica napus subsp. rapifera: swede root [Rhodes 1975]
Substrates and products in Brassica napus subsp. rapifera: cinnamoyl-CoA + NADPH -> cinnamaldehyde + CoA + NADP+ [Rhodes 1975]
Cofactors in Brassica napus subsp. rapifera: NADP+ (not: NADH) [Rhodes 1975]
Source tissue in Brassica napus subsp. rapifera: root [Rhodes 1975]
Temperature optimum in Brassica napus subsp. rapifera: 30 °C (assay at) [Rhodes 1975]
Purification in Brassica napus subsp. rapifera: partial, two forms [Rhodes 1975]

Protein in Eucalyptus sp.: studied in [Thumma 2005]
Natural substrates and products in Eucalyptus sp.: cinnamaldehyde + CoA + NADP+ -> cinnamoyl-CoA + NADPH + H+ [Thumma 2005]
Cofactors in Eucalyptus sp.: CoA [Thumma 2005]; NADPH [Thumma 2005]
Names used in Eucalyptus sp.: CCR (ambiguous) [Thumma 2005]; cinnamoyl-CoA reductase [Thumma 2005]

Protein in Saccharum officinarum: studied in [Ruelland 2003]
Localisation in Saccharum officinarum: cytosol [Ruelland 2003]
Source tissue in Saccharum officinarum: root (active lignifying tissue) [Ruelland 2003]; stem (active lignifying tissue) [Ruelland 2003]
Names used in Saccharum officinarum: CCR (ambiguous) [Ruelland 2003]

Protein in Populus tremula x Populus alba: studied in [Van Acker 2014]
Function in Populus tremula x Populus alba: malfunction (20 month-old trees transgenic trees with downregulated CCR enzymes show up to 161% increased ethanol yield from tissues including bark, generated from the lignocellulosic biomass, strong downregulation of CCR also affects biomass yield. Wood samples derived from the transgenic trees are more easily processed into ethanol than wild-type. The improved saccharification yield is due to a higher cellulose conversion and correlates with the abundance of ferulic acid markers) [Van Acker 2014]; metabolism (enzyme cinnamoyl-CoA reductase (CCR) catalyzes the first step in the monolignol-specific branch of the lignin biosynthetic pathway) [Van Acker 2014]
Variants in Populus tremula x Populus alba: construction of genetically modified poplars, that are downregulated for cinnamoyl-CoA reductase (CCR). 20 month-old trees transgenic trees with downregulated CCR enzymes show up to 161% increased ethanol yield from tissues including bark, generated from the lignocellulosic biomass, strong downregulation of CCR also affects biomass yield. Wood samples derived from the transgenic trees are more easily processed into ethanol than wild-type [Van Acker 2014]
Application in Populus tremula x Populus alba: biotechnology (CCR downregulation may become a successful strategy to improve biomass processing if the variability in down-regulation and the yield penalty can be overcome) [Van Acker 2014]

Protein in Arachis hypogaea: peanut [Rolfs 1987]
Substrates and products in Arachis hypogaea: cinnamoyl-CoA + NADPH -> cinnamaldehyde + CoA + NADP+ [Rolfs 1987]
Cofactors in Arachis hypogaea: NADP+ [Rolfs 1987]
Source tissue in Arachis hypogaea: cell culture [Rolfs 1987]

Protein in Hordeum vulgare: Q8H1H7 [Larsen 2004a]
Source tissue in Hordeum vulgare: not: leaf, flower [Larsen 2004a]; root [Larsen 2004a]; stem [Larsen 2004a]

Protein in Solanum tuberosum: Q8H1H6 [Larsen 2004a]
Source tissue in Solanum tuberosum: leaf [Larsen 2004a]; root [Larsen 2004a]; stem (very low level) [Larsen 2004a]

Protein in Lolium perenne: CCR (Q9FUW8) [Larsen 2004b]
Source tissue in Lolium perenne: stem (sole localization) [Larsen 2004b]
Subunits in Lolium perenne: x * 37400, deduced from gene sequence [Larsen 2004b]
Molecular weight in Lolium perenne: 37400 Da (x * 37400, deduced from gene sequence) [Larsen 2004b]

Protein in Arabidopsis thaliana Col-0: studied in [Xue 2015]
Natural substrates and products in Arabidopsis thaliana Col-0: cinnamoyl-CoA + NADPH + H+ <=> cinnamaldehyde + CoA + NADP+ [Xue 2015]; feruloyl-CoA + NADPH + H+ <=> coniferaldehyde + CoA + NADP+ (best substrate) [Xue 2015]

Protein in Hibiscus cannabinus C-9: ccr (D9ZKR8) [Ghosh 2015]

References:
[Grima-Pettenati 1989] Grima-Pettenati, J.; Chriqui, D.; Sarni-Manchado, P.; Prinsen, E. Stimulation of lignification in neoformed calli induced by Agrobacterium rhizogenes on bean hypocotyls (1989), Plant Sci., 61, 179-188.
[Rolfs 1987] Rolfs, C.H.; Schön, H.; Steffens, M.; Kindl, H. Cell-suspension culture of Arachis hypogaea L.: model system of specific enzyme induction in secondary metabolism (1987), Planta, 172, 238-244.
[Rhodes 1975] Rhodes, Michael J.C.; Wooltorton, Leonard S.C. Enzymes involved in the reduction of ferulic acid to coniferyl alcohol during the aging of disks of swede root tissue (1975), Phytochemistry, 14, 1235-1240.
[Larsen 2004a] Larsen, K. Molecular cloning and characterization of cDNAs encoding cinnamoyl CoA reductase (CCR) from barley (Hordeum vulgare) and potato (Solanum tuberosum) (2004), J. Plant Physiol., 161, 105-112.
[Ruelland 2003] Ruelland, E.; Campalans, A.; Selman-Housein, G.; Puigdomenech, P.; Rigau, J. Cellular and subcellular localization of the lignin biosynthetic enzymes caffeic acid-O-methyltransferase, cinnamyl alcohol dehydrogenase and cinnamoyl-coenzyme A reductase in two monocots, sugarcane and maize (2003), Physiol. Plant., 117, 93-99.
[Larsen 2004b] Larsen, K. Cloning and characterization of a ryegrass (Lolium perenne) gene encoding cinnamoyl-CoA reductase (CCR) (2004), Plant Sci., 166, 569-581.
[Thumma 2005] Thumma, B.R.; Nolan, M.F.; Evans, R.; Moran, G.F. Polymorphisms in cinnamoyl CoA reductase (CCR) are associated with variation in microfibril angle in Eucalyptus spp (2005), Genetics, 171, 1257-1265.
[Ghosh 2015] Ghosh, R.; Choi, B.; Kim, J.; Jeong, M.; Mohanta, T.; Bae, H. Developmental- and stress-mediated expression analysis of cinnamoyl-CoA reductase 1 (CCR1) from Hibiscus cannabinus (2015), J. Plant Interact., 10, 158-166 .
[Zhang 2015] Zhang, W.; Wei, R.; Chen, S.; Jiang, J.; Li, H.; Huang, H.; Yang, G.; Wang, S.; Wei, H.; Liu, G. Functional characterization of CCR in birch (Betula platyphylla x Betula pendula) through overexpression and suppression analysis (2015), Physiol. Plant., 154, 283-296 .
[Xue 2015] Xue, J.; Luo, D.; Xu, D.; Zeng, M.; Cui, X.; Li, L.; Huang, H. CCR1, an enzyme required for lignin biosynthesis in Arabidopsis, mediates cell proliferation exit for leaf development (2015), Plant J., 83, 375-387 .
[Van Acker 2014] Van Acker, R.; Leple, J.C.; Aerts, D.; Storme, V.; Goeminne, G.; Ivens, B.; Legee, F.; Lapierre, C.; Piens, K.; Van Montagu, M.C.; Santoro, N.; Foster, C.E.; Ralph, J.; Soetaert, W.; Pilate, G.; Boerjan, W. Improved saccharification and ethanol yield from field-grown transgenic poplar deficient in cinnamoyl-CoA reductase (2014), Proc. Natl. Acad. Sci. USA, 111, 845-850 .
[Shi 2019] Shi, C.; Qi, B.; Wang, X.; Shen, L.; Luo, J.; Zhang, Y. Proteomic analysis of the key mechanism of exocarp russet pigmentation of semi-russet pear under rainwater condition (2019), Sci. Hortic., 254, 178-186 .